Enzymes in the Cholesterol Synthesis Pathway: Interactomics in the Cancer Context
Enzymes in the Cholesterol Synthesis Pathway: Interactomics in the Cancer Context. Pavel Ershov, et al. Biomedicines. 2021 Aug;9(8):895. PMC8389681, F6

A model of the effects of modifying proteins on some cholesterol synthesis enzymes.

Candidate Homo sapiens genes, from OCR of the figure and alias matching: CTSL, PRKACA, B3GAT3, USP20, HECTD3, HERC3, PTPN5, STUB1, SYVN1, WWP2, PJA2, RNF145, AMFR, ITCH, DHCR7, CYLD, TNIK, ILK, CYP51A1, SQLE
